# HCAR3
Organism: Homo sapiens
Protein name: Hydroxycarboxylic acid receptor 3

Ligands in cell-cell communication lists:
- AGT (Angiotensinogen): listed by NicheNet v1; predicted
- APLN (Apelin): listed by NicheNet v1; predicted
- C5 (Complement C5): listed by NicheNet v1; predicted
- CCL19 (C-C motif chemokine 19): listed by NicheNet v1; predicted
- CCL20 (C-C motif chemokine 20): listed by NicheNet v1; predicted
- CCL21 (C-C motif chemokine 21): listed by NicheNet v1; predicted
- CCL25 (C-C motif chemokine 25): listed by NicheNet v1; predicted
- CCL27 (C-C motif chemokine 27): listed by NicheNet v1; predicted
- CCL28 (C-C motif chemokine 28): listed by NicheNet v1; predicted
- CCL5 (C-C motif chemokine 5): listed by NicheNet v1; predicted
- CORT (Cortistatin): listed by NicheNet v1; predicted
- CXCL10 (C-X-C motif chemokine 10): listed by NicheNet v1; predicted
- CXCL11 (C-X-C motif chemokine 11): listed by NicheNet v1; predicted
- CXCL12 (Stromal cell-derived factor 1): listed by NicheNet v1; predicted
- CXCL13 (C-X-C motif chemokine 13): listed by NicheNet v1; predicted
- CXCL16 (C-X-C motif chemokine 16): listed by NicheNet v1; predicted
- CXCL2 (C-X-C motif chemokine 2): listed by NicheNet v1; predicted
- CXCL3 (C-X-C motif chemokine 3): listed by NicheNet v1; predicted
- CXCL5 (C-X-C motif chemokine 5): listed by NicheNet v1; predicted
- CXCL6 (C-X-C motif chemokine 6): listed by NicheNet v1; predicted
- CXCL9 (C-X-C motif chemokine 9): listed by NicheNet v1; predicted
- Calcium: listed by MetaLinksDB; metabolite activation; score 900
- Cyclic AMP: listed by MetaLinksDB; metabolite inhibition; score 700
- GAL (Galanin peptides): listed by NicheNet v1; predicted
- INSL5 (Insulin-like peptide INSL5): listed by NicheNet v1; predicted
- NPY (Pro-neuropeptide Y): listed by NicheNet v1; predicted
- Nicotinic acid: listed by MetaLinksDB; metabolite activation
- PDYN (Proenkephalin-B): listed by NicheNet v1; predicted
- PENK (Proenkephalin-A): listed by NicheNet v1; predicted
- PF4 (Platelet factor 4): listed by NicheNet v1; predicted
- PMCH (Pro-MCH): listed by NicheNet v1; predicted
- PNOC (Prepronociceptin): listed by NicheNet v1; predicted
- POMC (Pro-opiomelanocortin): listed by NicheNet v1; predicted
- PPBP (Platelet basic protein): listed by NicheNet v1; predicted
- PPY (Pancreatic polypeptide prohormone): listed by NicheNet v1; predicted
- PYY (Peptide YY): listed by NicheNet v1; predicted
- RLN3 (Relaxin-3): listed by NicheNet v1; predicted
- SAA1 (Serum amyloid A-1 protein): listed by NicheNet v1; predicted
- SST (Somatostatin): listed by NicheNet v1; predicted